SynGO synapse annotation of Rps4x
Organism: Mus musculus
Type: Gene Ontology causal activity model
Rationale: Supplemental table S1 contains 698 synaptic proteins identified in three different experimental approaches: isolated PSD preparation, MAGUK-associated signalling complexes (MASC) and AMPA receptor complexes (ARCs). For proteins coming from datasets derived from PSD (detergent-resistant synaptic junctions) preparations without defined selection / enrichment of the pre- or postsynaptic compartment we cannot assign these proteins to excitatory and/or inhibitory nor to the presynapse or / and postsynapse without further information.. Experimental description: Here we present a large-scale proteomic analysis of the postsynaptic proteome (PSP) of mouse brain. p.17
Gene products: Rps4x

Annotated activities:
1. activity of Rps4x [PMID 16635246]
   occurs in: synapse (part of brain) [PMID 16635246]